Caption: The locus tag and fold induction of the proteins based on the proteomic data are indicated in the brackets. Fd, ferredoxin; ND, not detected; Ppase, pyrophosphatase; Rnf, proton pumping Rnf cluster. According to our model, fructoselysine is taken up by ABC transporter (AF_00952-00955), which is phosphorylated by fructoselysine kinase (AF_00949) to form fructoselysine-6-phosphate that is subsequently cleaved by fructoseamine deglycase (AF_00951) into lysine and glucose-6-phosphate (indicated by the purple arrows). Lysine is then degraded via the lysine pathway (black arrows) while glucose-6-phosphate is metabolized via glycolysis and the acetyl-CoA pathway (blue arrows) as described in the text (). There are various links between the lysine and acetyl-CoA pathways and the one at the level of acetoacetyl-CoA, involving acetate to generate acetoacetate and acetyl-CoA, is indicated (dashed black arrows). For simplicity, only the key reactions are shown and other links or the conversion of acetyl-CoA formed via acetyl-CoA pathway to acetate have been omitted. Fructoselysine, lysine, butyrate, acetate, lactate and CO2 are indicated in different colours highlighting their distinctive positions in the pathways. ATP is in red to indicate reactions that either require or generate energy via substrate-level phosphorylation and electron transport chain. Lactate formation is dependent on the amount of exogenous acetate and redox state (hence both lactate formation and acetate uptake are indicated by dashed green arrows). Therefore, the overall fructoselysine stoichiometry depends on the presence or absence of exogenous acetate as well as environmental conditions and activity of biosynthetic pathways. In the presence of acetate (such as in the human colon), fructoselysine is converted in approximately three butyrate (two butyrate are formed via acetyl-CoA pathway and one butyrate through the lysine pathway), while no lactate is produced; however, when no exogenous acetate is present, fructoselysine is converted into approximately two butyrate and one lactate (see for details).
Paper: Production of butyrate from lysine and the Amadori product fructoselysine by a human gut commensal. Thi Phuong Nam Bui, et al. Nat Commun. 2015;6:10062. PMC4697335, F2
Pathway figure: Production of butyrate from lysine and the Amadori product fructoselysine by a human gut commensal
